Curated chemical-gene interactions, Comparative Toxicogenomics Database
Organism: Sus scrofa

Interactions in context:
- [the compound co-treated with Minerals] results in decreased expression of IFNG mRNA (PMID 11767050)
- [the compound co-treated with Minerals] results in increased expression of IL10 mRNA (PMID 11767050)
- [the compound co-treated with Minerals] results in decreased expression of IL2 mRNA (PMID 11767050)
- [the compound co-treated with Minerals] results in increased expression of IL4 mRNA (PMID 11767050)
- [the compound co-treated with Minerals] results in increased expression of IL6 mRNA (PMID 11767050)

Compound: Alkalies (MeSH D000468)
